Reaction: CMP (MNXM1103302) + GQ1b (homo sapiens) (MNXM8691) = CMP-N-acetyl-beta-neuraminate (MNXM1103953) + GT1b (homo sapiens) (MNXM8695)
Not balanced or not checked.
Compounds:
- CMP (MNXM1103302; chebi:60377), C9H12N3O8P, charge -2, SMILES NC1=NC(=O)N([C@@H]2O[C@H](COP(=O)([O-])[O-])[C@@H](O)[C@H]2O)C=C1
- GQ1b (homo sapiens) (MNXM8691; biggM:gq1b_hs), C89H143N6O55*, charge -4, SMILES [*]C(=O)N[C@@H](CO[C@@H]1O[C@H](CO)[C@@H](O[C@@H]2O[C@H](CO)[C@H](O[C@@H]3O[C@H](CO)[C@H](O)[C@H](O[C@@H]4O[C@H](CO)[C@H](O)[C@H](O[C@]5(C(=O)[O-])C[C@H](O)[C@@H](NC(C)=O)C([C@H](O)[C@@H](CO)O[C@]6(C(=O)[O-])C[C@H](O)[C@@H](NC(C)=O)C([C@H](O)[C@H](O)CO)O6)O5)[C@H]4O)[C@H]3NC(C)=O)[C@H](O[C@]3(C(=O)[O-])C[C@H](O)[C@@H](NC(C)=O)C([C@H](O)[C@@H](CO)O[C@]4(C(=O)[O-])C[C@H](O)[C@@H](NC(C)=O)C([C@H](O)[C@H](O)CO)O4)O3)[C@H]2O)[C@H](O)[C@H]1O)[C@H](O)/C=C/CCCCCCCCCCCCC
- CMP-N-acetyl-beta-neuraminate (MNXM1103953; chebi:57812), C20H29N4O16P, charge -2, SMILES CC(=O)N[C@H]1[C@H]([C@H](O)[C@H](O)CO)O[C@](OP(=O)([O-])OC[C@H]2O[C@@H](N3C=CC(N)=NC3=O)[C@H](O)[C@@H]2O)(C(=O)[O-])C[C@@H]1O
- GT1b (homo sapiens) (MNXM8695; biggM:gt1b_hs), C78H127N5O47*, charge -3, SMILES [*]C(=O)N[C@@H](CO[C@@H]1O[C@H](CO)[C@@H](O[C@@H]2O[C@H](CO)[C@H](O[C@@H]3O[C@H](CO)[C@H](O)[C@H](O[C@@H]4O[C@H](CO)[C@H](O)[C@H](O[C@]5(C(=O)[O-])C[C@H](O)[C@@H](NC(C)=O)C([C@H](O)[C@H](O)CO)O5)[C@H]4O)[C@H]3NC(C)=O)[C@H](O[C@]3(C(=O)[O-])C[C@H](O)[C@@H](NC(C)=O)C([C@H](O)[C@@H](CO)O[C@]4(C(=O)[O-])C[C@H](O)[C@@H](NC(C)=O)C([C@H](O)[C@H](O)CO)O4)O3)[C@H]2O)[C@H](O)[C@H]1O)[C@H](O)/C=C/CCCCCCCCCCCCC

The same reaction in each source database:
- BiGG: CMP C9H12N3O8P + H+ + GQ1b (homo sapiens) = CMP-N-acetylneuraminate + GT1b (homo sapiens)
- BiGG: H+ + CMP C9H12N3O8P + GQ1b (homo sapiens) = CMP-N-acetylneuraminate + GT1b (homo sapiens)

Names: HMR 0846; Beta-galactoside alpha-2,3-sialyltransferase

Source identifiers: BiGG HMR_0846, BiGG ST8SIA52g
MetaNetX MNXR104582
